Craniosynostosis
Organism: Homo sapiens
Source: UniProt keyword, keyword

Members (26):
1. ALX4, ASXL1, CD96, CYP26B1, EFNB1, ERF, FGFR1, FGFR2, FGFR3, FREM1, IL11RA, MEGF8, MSX2, P4HB, POR, PPP3CA, RAB23, RECQL4, SEC24D, SKI, SMAD6, TCF12, TGFBR1, TGFBR2, TWIST1, ZIC1